Reaction: (9Z)-octadecenoate + O2 + 2 NADPH = 18-hydroxy-(9Z)-octadecenoate + 2 NADP(+) + H2O
Not balanced or not checked.
Compounds:
- (9Z)-octadecenoate (MNXM1364393; chebi:30823), C18H33O2, charge -1, SMILES CCCCCCCC/C=C\CCCCCCCC(=O)[O-]
- O2 (MNXM735438; chebi:15379), O2, charge 0, SMILES O=O
- NADPH (MNXM738702; chebi:57783), C21H26N7O17P3, charge -4, SMILES NC(=O)C1=CN([C@@H]2O[C@H](COP(=O)([O-])OP(=O)([O-])OC[C@H]3O[C@@H](N4C=NC5=C4N=CN=C5N)[C@H](OP(=O)([O-])[O-])[C@@H]3O)[C@@H](O)[C@H]2O)C=CC1
- 18-hydroxy-(9Z)-octadecenoate (MNXM5428; chebi:78424), C18H33O3, charge -1, SMILES O=C([O-])CCCCCCC/C=C\CCCCCCCCO
- NADP(+) (MNXM5; chebi:58349), C21H25N7O17P3, charge -3, SMILES NC(=O)C1=CC=C[N+]([C@@H]2O[C@H](COP(=O)([O-])OP(=O)([O-])OC[C@H]3O[C@@H](N4C=NC5=C4N=CN=C5N)[C@H](OP(=O)([O-])[O-])[C@@H]3O)[C@@H](O)[C@H]2O)=C1
- H2O (WATER; mnx:WATER), H2O, charge 0, SMILES [H]O[H]

The same reaction in each source database:
- ModelSEED: 2 NADPH + O2 + Oleate = H2O + 2 NADP + 18-Hydroxyoleate

Names: RXN-1063.c; RXN-1063.r; RXN-1063.v
EC numbers: 1.14.13.-
Source identifiers: ModelSEED rxn20987, ModelSEED rxn20988, ModelSEED rxn20989
MetaNetX MNXR175776
